Organism: Burkholderia mallei ATCC 23344
Source: RegPrecise 3
Regulator type: Transcription factor
Regulation mode: repressor
Size: 5 genes in 2 operons
Method: comparative genomics reconstruction; positions are relative to the first gene's start codon

Regulated operons:
- nrdD-BMA0628-nrdG. Sites: ATACAACATCTGGTAT at -80 (score 3.5); TCACCAGATTTTGTGC at -49 (score 5.2). Genes: nrdD (BMA0629): Ribonucleotide reductase of class III (anaerobic), large subunit (EC 1.17.4.2); BMA0628: hypothetical protein; nrdG (BMA0627): Ribonucleotide reductase of class III (anaerobic), activating protein (EC 1.97.1.4).
- nrdA-nrdB. Sites: CCACTATACTTTGGGC at -340 (score 5.3); GCACTACATATAGTGT at -309 (score 5.5). Genes: nrdA (BMA2510): Ribonucleotide reductase of class Ia (aerobic), alpha subunit (EC 1.17.4.1); nrdB (BMA2509): Ribonucleotide reductase of class Ia (aerobic), beta subunit (EC 1.17.4.1).

Regulon: NrdR regulon
Biological process: Deoxyribonucleotide biosynthesis
Effector: Deoxyribonucleotides
Regulator family: NrdR
Regulator locus tag: BMA2074
Regulog: NrdR - Burkholderia
